Air Pollutants (part 66 of 72)
Homo sapiens, Comparative Toxicogenomics Database, MeSH D000393

- [Smoke results in increased abundance of Air Pollutants] which results in decreased expression of VHL mRNA (PMID 38245732)
- [Air Pollutants results in increased abundance of Ozone] which results in increased expression of VIM mRNA (PMID 29791759)
- [Air Pollutants results in increased abundance of Particulate Matter] which results in increased expression of VIM protein (PMID 39671242)
- [Smoke results in increased abundance of Air Pollutants] which results in increased expression of VIM-AS1 mRNA (PMID 38245732)
- [Air Pollutants results in increased abundance of Particulate Matter analog] which results in increased expression of VIPR1 mRNA (PMID 38156290)
- [Air Pollutants results in increased abundance of Particulate Matter] which results in increased expression of VIPR1 mRNA (PMID 38156290)
- [Air Pollutants results in increased abundance of Particulate Matter] which results in decreased expression of VIRMA mRNA (PMID 37586242)
- [Smoke results in increased abundance of Air Pollutants] which results in increased expression of VIRMA mRNA (PMID 38245732)
- [[Coal results in increased abundance of Smoke] which results in increased abundance of Air Pollutants] which results in decreased expression of VKORC1L1 mRNA (PMID 26468118)
- [Air Pollutants results in increased abundance of Particulate Matter analog] which results in increased expression of VLDLR mRNA (PMID 38156290)
- [Air Pollutants results in increased abundance of Particulate Matter] which results in decreased expression of VLDLR mRNA (PMID 37586242)
- [Air Pollutants results in increased abundance of Particulate Matter] which results in increased expression of VLDLR-AS1 mRNA (PMID 38156290)
- [Air Pollutants results in increased abundance of [Acrolein co-treated with methacrylaldehyde co-treated with alpha-pinene co-treated with Ozone]] which results in increased expression of VMA21 mRNA (PMID 32699268)
- [Air Pollutants results in increased abundance of Ozone] which affects the expression of VMA21 mRNA (PMID 35430440)
- [Smoke results in increased abundance of Air Pollutants] which results in decreased expression of VMA21 mRNA (PMID 38245732)
- [Air Pollutants results in increased abundance of Ozone] which affects the expression of VMAC mRNA (PMID 35430440)
- [Air Pollutants results in increased abundance of Ozone] which affects the expression of VNN2 mRNA (PMID 35430440)
- [Air Pollutants results in increased abundance of [Acrolein co-treated with methacrylaldehyde co-treated with alpha-pinene co-treated with Ozone]] which results in increased oxidation of VOPP1 mRNA (PMID 32699268)
- [Air Pollutants results in increased abundance of Particulate Matter] which results in decreased expression of VOPP1 mRNA (PMID 37586242)
- [Air Pollutants results in increased abundance of Ozone] which affects the expression of VPS13B mRNA (PMID 35430440)
- [Air Pollutants results in increased abundance of Particulate Matter] which results in decreased expression of VPS26A mRNA (PMID 37586242)
- VPS26A gene SNP affects the susceptibility to [Air Pollutants results in increased abundance of Particulate Matter] (PMID 27281273)
- [Air Pollutants results in increased abundance of Ozone] which affects the expression of VPS26B mRNA (PMID 35430440)
- [Air Pollutants results in increased abundance of [Acrolein co-treated with methacrylaldehyde co-treated with alpha-pinene co-treated with Ozone]] which results in increased expression of and results in increased oxidation of VPS28 mRNA (PMID 32699268)
- [Air Pollutants results in increased abundance of Ozone] which affects the expression of VPS29 mRNA (PMID 35430440)
- [Smoke results in increased abundance of Air Pollutants] which results in decreased expression of VPS29 mRNA (PMID 38245732)
- [Air Pollutants results in increased abundance of [Acrolein co-treated with methacrylaldehyde co-treated with alpha-pinene co-treated with Ozone]] which results in increased oxidation of VPS33A mRNA (PMID 32699268)
- [Air Pollutants results in increased abundance of Ozone] which affects the expression of VPS33A mRNA (PMID 35430440)
- [Air Pollutants results in increased abundance of [Acrolein co-treated with methacrylaldehyde co-treated with alpha-pinene co-treated with Ozone]] which results in increased oxidation of VPS33B mRNA (PMID 32699268)
- [Air Pollutants results in increased abundance of Particulate Matter] which results in decreased expression of VPS33B mRNA (PMID 37586242)
- [Air Pollutants results in increased abundance of Particulate Matter] which results in decreased expression of VPS37A mRNA (PMID 37586242)
- [Air Pollutants results in increased abundance of Particulate Matter] which results in increased expression of VPS37A mRNA (PMID 38156290)
- [Air Pollutants results in increased abundance of Ozone] which affects the expression of VPS37B mRNA (PMID 35430440)
- [Air Pollutants results in increased abundance of Ozone] which affects the expression of VPS37C mRNA (PMID 35430440)
- [Air Pollutants results in increased abundance of [Acrolein co-treated with methacrylaldehyde co-treated with alpha-pinene co-treated with Ozone]] which results in increased oxidation of VPS41 mRNA (PMID 32699268)
- [Air Pollutants results in increased abundance of Particulate Matter] which results in decreased expression of VPS41 mRNA (PMID 37586242)
- [[Coal results in increased abundance of Smoke] which results in increased abundance of Air Pollutants] which results in decreased expression of VPS45 mRNA (PMID 26468118)
- [Air Pollutants results in increased abundance of Particulate Matter] which results in decreased expression of VPS4B mRNA (PMID 37586242)
- [Smoke results in increased abundance of Air Pollutants] which results in decreased expression of VPS50 mRNA (PMID 38245732)
- [Air Pollutants results in increased abundance of Particulate Matter] which results in decreased expression of VPS54 mRNA (PMID 37586242)
- [Air Pollutants results in increased abundance of [Acrolein co-treated with methacrylaldehyde co-treated with alpha-pinene co-treated with Ozone]] which results in decreased expression of and results in increased oxidation of VPS8 mRNA (PMID 32699268)
- [Air Pollutants results in increased abundance of Particulate Matter] which results in increased expression of VPS8 mRNA (PMID 38156290)
- [Air Pollutants results in increased abundance of Ozone] which affects the expression of VPS9D1 mRNA (PMID 35430440)
- [Air Pollutants results in increased abundance of Particulate Matter analog] which results in increased expression of VPS9D1-AS1 mRNA (PMID 38156290)
- [Air Pollutants results in increased abundance of Particulate Matter] which results in increased expression of VPS9D1-AS1 mRNA (PMID 38156290)
- [Air Pollutants results in increased abundance of Particulate Matter] which results in decreased expression of VRK1 mRNA (PMID 37586242)
- [Air Pollutants results in increased abundance of Particulate Matter] which results in decreased expression of VRK2 mRNA (PMID 37586242)
- [Air Pollutants results in increased abundance of Particulate Matter] which results in increased expression of VRK2 mRNA (PMID 38156290)
- [Smoke results in increased abundance of Air Pollutants] which results in increased expression of VRK3 mRNA (PMID 38245732)
- [Air Pollutants results in increased abundance of Particulate Matter] which results in increased expression of VRTN mRNA (PMID 37586242)
- [Air Pollutants results in increased abundance of Particulate Matter] which affects the methylation of VSIG8 gene (PMID 35835166)
- [Air Pollutants results in increased abundance of Particulate Matter analog] which results in decreased expression of VSIR mRNA (PMID 38156290)
- [Air Pollutants results in increased abundance of Particulate Matter] which results in decreased expression of VSIR mRNA (PMID 38156290)
- [Air Pollutants results in increased abundance of Particulate Matter analog] which results in decreased expression of VSNL1 mRNA (PMID 38156290)
- [Air Pollutants results in increased abundance of Particulate Matter] which results in decreased expression of VSNL1 mRNA (PMID 38156290)
- [Air Pollutants results in increased abundance of Ozone] which affects the expression of VSTM1 mRNA (PMID 35430440)
- [Air Pollutants results in increased abundance of Particulate Matter] which results in decreased expression of VSTM2L mRNA (PMID 38156290)
- [Smoke results in increased abundance of Air Pollutants] which results in decreased expression of VSTM2L mRNA (PMID 38245732)
- [Air Pollutants results in increased abundance of Particulate Matter] which results in decreased expression of VTA1 mRNA (PMID 37586242)
- [Smoke results in increased abundance of Air Pollutants] which results in increased expression of VTA1 mRNA (PMID 38245732)
- [Air Pollutants results in increased abundance of Ozone] which affects the expression of VTI1A mRNA (PMID 35430440)
- [Air Pollutants results in increased abundance of Ozone] which affects the methylation of VTRNA2-1 gene (PMID 35835166)
- [Air Pollutants results in increased abundance of Particulate Matter analog] which results in decreased expression of VWA1 mRNA (PMID 38156290)
- [Air Pollutants results in increased abundance of Particulate Matter] which results in decreased expression of VWA1 mRNA (PMID 38156290)
- [Air Pollutants results in increased abundance of Particulate Matter] which results in increased expression of VWA1 mRNA (PMID 37586242)
- [Smoke results in increased abundance of Air Pollutants] which results in increased expression of VWA3B mRNA (PMID 38245732)
- [Air Pollutants results in increased abundance of Particulate Matter] which results in decreased expression of VWA5A mRNA (PMID 38156290)
- [Air Pollutants results in increased abundance of Particulate Matter] which results in increased expression of VWA7 mRNA (PMID 37586242)
- [Air Pollutants results in increased abundance of Ozone] which affects the expression of VWCE mRNA (PMID 35430440)
- [Air Pollutants results in increased abundance of Particulate Matter] which results in increased expression of VWF mRNA (PMID 37586242)
- [Air Pollutants results in increased abundance of Particulate Matter] which results in decreased expression of WAPL mRNA (PMID 37586242)
- [Air Pollutants results in increased abundance of Particulate Matter analog] which results in increased expression of WARS1 mRNA (PMID 38156290)
- [Air Pollutants results in increased abundance of Particulate Matter] which results in increased expression of WARS1 mRNA (PMID 38156290)
- [Air Pollutants results in increased abundance of Ozone] which affects the expression of WAS mRNA (PMID 35430440)
- [Air Pollutants results in increased abundance of Particulate Matter] which results in increased expression of WAS mRNA (PMID 37586242)
- [Air Pollutants results in increased abundance of [Acrolein co-treated with methacrylaldehyde co-treated with alpha-pinene co-treated with Ozone]] which results in decreased expression of WASF1 mRNA (PMID 32699268)
- [Air Pollutants results in increased abundance of Particulate Matter] which results in decreased expression of WASF1 mRNA (PMID 37586242)
- [Air Pollutants results in increased abundance of Particulate Matter] which results in increased expression of WASF2 mRNA (PMID 38200189)
- [Air Pollutants results in increased abundance of Particulate Matter] which results in decreased expression of WASF3 mRNA (PMID 37586242)
- [Air Pollutants results in increased abundance of [Acrolein co-treated with methacrylaldehyde co-treated with alpha-pinene co-treated with Ozone]] which results in decreased expression of WASH5P mRNA (PMID 32699268)
- [Air Pollutants results in increased abundance of [Acrolein co-treated with methacrylaldehyde co-treated with alpha-pinene co-treated with Ozone]] which results in increased oxidation of WASHC2A mRNA (PMID 32699268)
- [Air Pollutants results in increased abundance of [Acrolein co-treated with methacrylaldehyde co-treated with alpha-pinene co-treated with Ozone]] which results in increased oxidation of WASHC2C mRNA (PMID 32699268)
- [Air Pollutants results in increased abundance of Particulate Matter] which results in decreased expression of WASHC2C mRNA (PMID 37586242)
- [Air Pollutants results in increased abundance of [Acrolein co-treated with methacrylaldehyde co-treated with alpha-pinene co-treated with Ozone]] which results in increased oxidation of WASHC3 mRNA (PMID 32699268)
- [Air Pollutants results in increased abundance of Particulate Matter] which results in decreased expression of WASHC3 mRNA (PMID 37586242)
- [Air Pollutants results in increased abundance of Particulate Matter] which results in decreased expression of WASHC5 mRNA (PMID 37586242)
- [Smoke results in increased abundance of Air Pollutants] which results in decreased expression of WASL mRNA (PMID 38245732)
- [Air Pollutants results in increased abundance of Particulate Matter] which results in decreased expression of WBP4 mRNA (PMID 37586242)
- [Air Pollutants results in increased abundance of [Acrolein co-treated with methacrylaldehyde co-treated with alpha-pinene co-treated with Ozone]] which results in decreased expression of WDCP mRNA (PMID 32699268)
- [Air Pollutants results in increased abundance of [Acrolein co-treated with methacrylaldehyde co-treated with alpha-pinene co-treated with Ozone]] which results in decreased expression of WDFY2 mRNA (PMID 32699268)
- [Air Pollutants results in increased abundance of Ozone] which affects the expression of WDFY4 mRNA (PMID 35430440)
- [Air Pollutants results in increased abundance of Particulate Matter] which results in decreased expression of WDHD1 mRNA (PMID 37586242)
- [Air Pollutants results in increased abundance of [Acrolein co-treated with methacrylaldehyde co-treated with alpha-pinene co-treated with Ozone]] which results in increased expression of and results in increased oxidation of WDR1 mRNA (PMID 32699268)
- [Air Pollutants results in increased abundance of [Acrolein co-treated with methacrylaldehyde co-treated with alpha-pinene co-treated with Ozone]] which results in increased oxidation of WDR11 mRNA (PMID 32699268)
- [Air Pollutants results in increased abundance of Particulate Matter] which results in decreased expression of WDR11 mRNA (PMID 37586242)
- [Air Pollutants results in increased abundance of [Acrolein co-treated with methacrylaldehyde co-treated with alpha-pinene co-treated with Ozone]] which results in increased oxidation of WDR13 mRNA (PMID 32699268)
- [Smoke results in increased abundance of Air Pollutants] which results in increased expression of WDR13 mRNA (PMID 38245732)
- [Air Pollutants results in increased abundance of [Acrolein co-treated with methacrylaldehyde co-treated with alpha-pinene co-treated with Ozone]] which results in increased oxidation of WDR18 mRNA (PMID 32699268)
- [Smoke results in increased abundance of Air Pollutants] which results in decreased expression of WDR18 mRNA (PMID 38245732)
- [Air Pollutants results in increased abundance of Particulate Matter] which results in decreased expression of WDR20 mRNA (PMID 37586242)
- [Air Pollutants results in increased abundance of Particulate Matter analog] which results in decreased expression of WDR24 mRNA (PMID 38156290)
- [Air Pollutants results in increased abundance of Particulate Matter] which results in increased expression of WDR26 mRNA (PMID 38200189)
- [Smoke results in increased abundance of Air Pollutants] which results in decreased expression of WDR26 mRNA (PMID 38245732)
- [Air Pollutants results in increased abundance of Particulate Matter analog] which results in increased expression of WDR31 mRNA (PMID 38156290)
- [Air Pollutants results in increased abundance of Particulate Matter] which results in increased expression of WDR31 mRNA (PMID 38156290)
- [Air Pollutants results in increased abundance of Particulate Matter] which results in decreased expression of WDR36 mRNA (PMID 37586242)
- [Air Pollutants results in increased abundance of [Acrolein co-treated with methacrylaldehyde co-treated with alpha-pinene co-treated with Ozone]] which affects the expression of WDR37 mRNA (PMID 32699268)
- [Air Pollutants results in increased abundance of Ozone] which affects the expression of WDR37 mRNA (PMID 35430440)
- [Smoke results in increased abundance of Air Pollutants] which results in increased expression of WDR38 mRNA (PMID 38245732)
- [Air Pollutants results in increased abundance of [Acrolein co-treated with methacrylaldehyde co-treated with alpha-pinene co-treated with Ozone]] which results in increased expression of WDR4 mRNA (PMID 32699268)
- [Air Pollutants results in increased abundance of [Acrolein co-treated with methacrylaldehyde co-treated with alpha-pinene co-treated with Ozone]] which results in increased oxidation of WDR43 mRNA (PMID 32699268)
- [Air Pollutants results in increased abundance of [Acrolein co-treated with methacrylaldehyde co-treated with alpha-pinene co-treated with Ozone]] which results in decreased expression of WDR44 mRNA (PMID 32699268)
- [Air Pollutants results in increased abundance of Ozone] which affects the expression of WDR45 mRNA (PMID 35430440)
- [Air Pollutants results in increased abundance of [Acrolein co-treated with methacrylaldehyde co-treated with alpha-pinene co-treated with Ozone]] which results in increased oxidation of WDR45B mRNA (PMID 32699268)
- [Air Pollutants results in increased abundance of [Acrolein co-treated with methacrylaldehyde co-treated with alpha-pinene co-treated with Ozone]] which results in increased oxidation of WDR47 mRNA (PMID 32699268)
- [Air Pollutants results in increased abundance of Particulate Matter] which results in decreased expression of WDR47 mRNA (PMID 37586242)
- [Smoke results in increased abundance of Air Pollutants] which results in increased expression of WDR49 mRNA (PMID 38245732)
- [Air Pollutants results in increased abundance of Particulate Matter] which results in decreased expression of WDR54 mRNA (PMID 37586242)
- [Smoke results in increased abundance of Air Pollutants] which results in increased expression of WDR54 mRNA (PMID 38245732)
- [Air Pollutants results in increased abundance of Particulate Matter] which results in increased expression of WDR59 mRNA (PMID 37586242)
- [Air Pollutants results in increased abundance of [Acrolein co-treated with methacrylaldehyde co-treated with alpha-pinene co-treated with Ozone]] which results in increased oxidation of WDR6 mRNA (PMID 32699268)
- [Air Pollutants results in increased abundance of Particulate Matter] which results in increased expression of WDR6 mRNA (PMID 37586242)
- [Air Pollutants results in increased abundance of Particulate Matter] which results in decreased expression of WDR61 mRNA (PMID 37586242)
- [Air Pollutants results in increased abundance of Ozone] which affects the expression of WDR74 mRNA (PMID 35430440)
- [Air Pollutants results in increased abundance of [Acrolein co-treated with methacrylaldehyde co-treated with alpha-pinene co-treated with Ozone]] which results in increased expression of WDR75 mRNA (PMID 32699268)
- [Air Pollutants results in increased abundance of Particulate Matter] which results in decreased expression of WDR76 mRNA (PMID 37586242)
- [Air Pollutants results in increased abundance of Particulate Matter analog] which results in decreased expression of WDR81 mRNA (PMID 38156290)
- [Air Pollutants results in increased abundance of Particulate Matter] which results in decreased expression of WDR81 mRNA (PMID 38156290)
- [Air Pollutants results in increased abundance of Particulate Matter] which results in decreased expression of WDR82 mRNA (PMID 37586242)
- [Air Pollutants results in increased abundance of Particulate Matter] which results in increased expression of WDR86-AS1 mRNA (PMID 37586242)
- [Smoke results in increased abundance of Air Pollutants] which results in increased expression of WDR86-AS1 mRNA (PMID 38245732)
- [Air Pollutants results in increased abundance of [Acrolein co-treated with methacrylaldehyde co-treated with alpha-pinene co-treated with Ozone]] which results in increased oxidation of WDR90 mRNA (PMID 32699268)
- [Smoke results in increased abundance of Air Pollutants] which results in increased expression of WDR90 mRNA (PMID 38245732)
- [Air Pollutants results in increased abundance of Ozone] which affects the expression of WDR92 mRNA (PMID 35430440)
- [Air Pollutants results in increased abundance of Ozone] which affects the expression of WDR97 mRNA (PMID 35430440)
- [Air Pollutants results in increased abundance of Particulate Matter] which results in increased expression of WDR97 mRNA (PMID 38156290)
- [Air Pollutants results in increased abundance of [Acrolein co-treated with methacrylaldehyde co-treated with alpha-pinene co-treated with Ozone]] which results in increased expression of WDSUB1 mRNA (PMID 32699268)
- [Air Pollutants results in increased abundance of Particulate Matter analog] which results in increased expression of WDSUB1 mRNA (PMID 38156290)
- [Air Pollutants results in increased abundance of Particulate Matter] which results in decreased expression of WDSUB1 mRNA (PMID 37586242)
- [Air Pollutants results in increased abundance of Ozone] which affects the expression of WEE1 mRNA (PMID 35430440)
- [Air Pollutants results in increased abundance of Particulate Matter] which results in decreased expression of WEE1 mRNA (PMID 38156290)
- [[Coal results in increased abundance of Smoke] which results in increased abundance of Air Pollutants] which results in decreased expression of WEE1 mRNA (PMID 26468118)
- [Air Pollutants results in increased abundance of Particulate Matter] which results in decreased expression of WFDC2 mRNA (PMID 38156290)
- [Smoke results in increased abundance of Air Pollutants] which results in decreased expression of WFDC2 mRNA (PMID 38245732)
- [Air Pollutants results in increased abundance of Ozone] which affects the expression of WFDC3 mRNA (PMID 35430440)
- [Smoke results in increased abundance of Air Pollutants] which results in increased expression of WFDC3 mRNA (PMID 38245732)
- [Air Pollutants results in increased abundance of Particulate Matter] which affects the methylation of WFIKKN2 gene (PMID 35835166)
- [Air Pollutants results in increased abundance of Particulate Matter] which results in decreased expression of WHAMMP2 mRNA (PMID 37586242)
- [Air Pollutants results in increased abundance of Ozone] which affects the expression of WHR1 mRNA (PMID 35430440)
- [Air Pollutants results in increased abundance of Particulate Matter] which results in increased expression of WHRN mRNA (PMID 37586242)
- [Air Pollutants results in increased abundance of Particulate Matter] which results in increased expression of WIF1 mRNA (PMID 37586242)
- [Air Pollutants results in increased abundance of [Acrolein co-treated with methacrylaldehyde co-treated with alpha-pinene co-treated with Ozone]] which results in increased oxidation of WLS mRNA (PMID 32699268)
- [Air Pollutants results in increased abundance of Particulate Matter] which results in decreased expression of WLS mRNA (PMID 37586242)
- [Smoke results in increased abundance of Air Pollutants] which results in decreased expression of WNK2 mRNA (PMID 38245732)
- [Air Pollutants results in increased abundance of Particulate Matter] which results in increased expression of WNK4 mRNA (PMID 38156290)
- [Air Pollutants results in increased abundance of Particulate Matter] which results in decreased expression of WNT10A mRNA (PMID 38156290)
- [Air Pollutants results in increased abundance of Particulate Matter] which results in decreased methylation of WNT10A gene (PMID 36442402)
- [Air Pollutants results in increased abundance of Particulate Matter] which results in increased expression of WNT10A mRNA (PMID 36442402)
- [Air Pollutants results in increased abundance of Particulate Matter] which results in decreased methylation of WNT10B gene (PMID 36442402)
- [Air Pollutants results in increased abundance of Particulate Matter] which results in increased expression of WNT10B mRNA (PMID 36442402)
- [Air Pollutants results in increased abundance of Particulate Matter analog] which results in increased expression of WNT3 mRNA (PMID 38156290)
- [Air Pollutants results in increased abundance of Particulate Matter] which results in increased expression of WNT3 mRNA (PMID 38156290)
- [Air Pollutants results in increased abundance of Particulate Matter analog] which results in decreased expression of WNT4 mRNA (PMID 38156290)
- [Air Pollutants results in increased abundance of Particulate Matter] which results in decreased expression of WNT4 mRNA (PMID 38156290)
- [Air Pollutants results in increased abundance of [Acrolein co-treated with methacrylaldehyde co-treated with alpha-pinene co-treated with Ozone]] which affects the expression of WNT5A mRNA (PMID 32699268)
- [Air Pollutants results in increased abundance of Particulate Matter] which results in decreased expression of WNT5A mRNA (PMID 37586242)
- [Smoke results in increased abundance of Air Pollutants] which results in decreased expression of WNT5A mRNA (PMID 38245732)
- [[Coal results in increased abundance of Smoke] which results in increased abundance of Air Pollutants] which results in increased expression of WNT5B mRNA (PMID 26468118)
- [Smoke results in increased abundance of Air Pollutants] which results in decreased expression of WNT7A mRNA (PMID 38245732)
- [Smoke results in increased abundance of Air Pollutants] which results in increased expression of WRAP53 mRNA (PMID 38245732)
- [Air Pollutants results in increased abundance of Particulate Matter] which results in decreased expression of WRN mRNA (PMID 37586242)
- [Air Pollutants results in increased abundance of Particulate Matter] which results in increased expression of WRN mRNA (PMID 38156290)
- [Smoke results in increased abundance of Air Pollutants] which results in increased expression of WRNIP1 mRNA (PMID 38245732)
- [Air Pollutants results in increased abundance of Particulate Matter] which results in increased expression of WSB1 mRNA (PMID 35653832)
- [Air Pollutants results in increased abundance of [Acrolein co-treated with methacrylaldehyde co-treated with alpha-pinene co-treated with Ozone]] which results in increased oxidation of WSB2 mRNA (PMID 32699268)
- [Air Pollutants results in increased abundance of Particulate Matter] which results in decreased expression of WSB2 mRNA (PMID 37586242)
- [Air Pollutants results in increased abundance of Particulate Matter analog] which results in decreased expression of WSCD1 mRNA (PMID 38156290)
- [Air Pollutants results in increased abundance of Particulate Matter] which results in decreased expression of WSCD1 mRNA (PMID 38156290)
- [Air Pollutants results in increased abundance of Particulate Matter] which results in increased expression of WTIP mRNA (PMID 38156290)
- [Air Pollutants results in increased abundance of Particulate Matter analog] which results in decreased expression of WWC1 mRNA (PMID 38156290)
- [Air Pollutants results in increased abundance of Particulate Matter] which results in decreased expression of WWC1 mRNA (PMID 38156290)
- [[Coal results in increased abundance of Smoke] which results in increased abundance of Air Pollutants] which results in increased expression of WWC2-AS2 mRNA (PMID 26468118)
- [Air Pollutants results in increased abundance of Ozone] which affects the expression of WWC3 mRNA (PMID 35430440)
- [Air Pollutants results in increased abundance of Ozone] which affects the expression of WWOX mRNA (PMID 35430440)
- [Air Pollutants results in increased abundance of Particulate Matter analog] which results in decreased expression of WWOX mRNA (PMID 38156290)
- [Air Pollutants results in increased abundance of Particulate Matter] which results in decreased expression of WWP1 mRNA (PMID 37586242)
- [Air Pollutants results in increased abundance of [Acrolein co-treated with methacrylaldehyde co-treated with alpha-pinene co-treated with Ozone]] which results in increased oxidation of WWP2 mRNA (PMID 32699268)
- [Air Pollutants results in increased abundance of Particulate Matter analog] which results in decreased expression of WWTR1 mRNA (PMID 38156290)
- [Air Pollutants results in increased abundance of Particulate Matter] which results in decreased expression of WWTR1 mRNA (PMID 38156290)
- [Air Pollutants results in increased abundance of [Acrolein co-treated with methacrylaldehyde co-treated with alpha-pinene co-treated with Ozone]] which results in increased oxidation of XBP1 mRNA (PMID 32699268)
- [Air Pollutants results in increased abundance of Particulate Matter analog] which results in increased expression of XBP1 mRNA (PMID 38156290)
- [Air Pollutants results in increased abundance of Particulate Matter] which results in increased expression of XBP1 mRNA (PMID 38156290)
- [Air Pollutants results in increased abundance of Sulfur Dioxide] which results in decreased expression of XBP1 mRNA (PMID 32248990)
- [Air Pollutants results in increased abundance of Ozone] which affects the expression of XCR1 mRNA (PMID 35430440)
- [Air Pollutants results in increased abundance of [Acrolein co-treated with methacrylaldehyde co-treated with alpha-pinene co-treated with Ozone]] which results in decreased expression of XIAP mRNA (PMID 32699268)
- [Air Pollutants results in increased abundance of Particulate Matter] which results in decreased expression of XPA mRNA (PMID 37586242)
- [Air Pollutants results in increased abundance of [Acrolein co-treated with methacrylaldehyde co-treated with alpha-pinene co-treated with Ozone]] which results in increased oxidation of XPC mRNA (PMID 32699268)
- XPC gene SNP affects the susceptibility to [Air Pollutants results in increased abundance of Particulate Matter] (PMID 26655675)
